A human disease entry

[Genes]
- MYOCD (myocardin)

Name of this disease: Congenital megabladder
KEGG disease H02495
Category: Congenital malformation

Congenital megabladder (MGBL) is characterized by a massively dilated urinary bladder with disrupted smooth muscle in its wall. It has been reported that loss of function mutations in myocardin cause this disease. Myocardin is required for maintenance of vascular and visceral smooth muscle homeostasis during postnatal development.

[Classification]
- Human diseases in ICD-11 classification > 20 Developmental anomalies > Structural developmental anomalies primarily affecting one body system > Structural developmental anomalies of the urinary system > LB31  Structural developmental anomalies of urinary tract

[Cross-references]
- ICD-11: LB31.7
- MeSH: C536139
- OMIM: 618719

[References]
- Houweling AC et al. Loss-of-function variants in myocardin cause congenital megabladder in humans and mice. J Clin Invest 129:5374-5380 (2019) doi:10.1172/JCI128545
- Huang J et al. Myocardin is required for maintenance of vascular and visceral smooth muscle homeostasis during postnatal development. Proc Natl Acad Sci U S A 112:4447-52 (2015) doi:10.1073/pnas.1420363112
